monocrystalline iron oxide nanoparticle
Homo sapiens, Comparative Toxicogenomics Database, MeSH C499827

Interactions in context:
- [monocrystalline iron oxide nanoparticle co-treated with Buthionine Sulfoximine co-treated with Dehydroascorbic Acid] results in increased expression of HMOX1 mRNA (PMID 19683516)
- [monocrystalline iron oxide nanoparticle co-treated with Buthionine Sulfoximine] results in increased expression of HMOX1 mRNA (PMID 19683516)
- [monocrystalline iron oxide nanoparticle co-treated with Dehydroascorbic Acid] results in increased expression of HMOX1 mRNA (PMID 19683516)
